Hypotheses of dysfunctional regulation mechanisms of gastric carcinogenesis around XBP1
Differential networking meta-analysis of gastric cancer across Asian and American racial groups. Wentao Dai, et al. BMC Syst Biol. 2018;12(Suppl 4):51. PMC5998874, F3

The hypotheses of dysfunctional regulation mechanisms of gastric carcinogenesis around XBP1. Red ellipses and green rectangles are TFs and targets obtained from our analysis respectively. The red line represents an increased positive regulation from normal to cancer, which also includes a decreased negative regulation; the green line represents a strengthened negative regulation from normal to cancer, which includes a decreased positive regulation as well. The dash line indicates the regulation relationship which exists in all three datasets while with differential regulation efficacy change. The orange ellipses, the white rectangles and the bottom blue rectangles are genes, pathway and cancer related biological processes obtained from the prior knowledge. As for the dark lines, ‘→’ indicates promoted effect; ‘—‘indicts protein-protein interaction; ‘-|’ indicates inhibited effect

Candidate Homo sapiens genes, from OCR of the figure and alias matching: XBP1, GATA6, FKBP11, CA9, PPP1R1B, SRC, CXCR4, MTOR, STAT3, ATF1, BCL2
